Reaction: 2,7,4'-Trihydroxyisoflavanone <-> H2O + Daidzein (SABIO-RK)

Glycine max: 2-hydroxyisoflavanone dehydratase (EC 4.2.1.105), HIDH (Q5NUF3). Source: Molecular and biochemical characterization of 2-hydroxyisoflavanone dehydratase. Involvement of carboxylesterase-like proteins in leguminous isoflavone biosynthesis (PMID 15734910).
  2,7,4'-Trihydroxyisoflavanone => H2O + Daidzein; rate law Michaelis-Menten; recombinant; pH 7.5, 30 °C; concentration(unknown compound) 0.0164 mg/ml, kcat/Km(2,7,4'-Trihydroxyisoflavanone) 4.7e+04 M^-1 s^-1, kcat 5.3 s^-1, Km(2,7,4'-Trihydroxyisoflavanone) 0.000114 M, concentration(2,7,4'-Trihydroxyisoflavanone) 5e-06 to 0.0004 M
Glycyrrhiza echinata: 2-hydroxyisoflavanone dehydratase (EC 4.2.1.105).
  2,7,4'-Trihydroxyisoflavanone => H2O + Daidzein; rate law Michaelis-Menten; recombinant; pH 7.5, 30 °C; concentration(2,7,4'-Trihydroxyisoflavanone) 5e-06 to 0.0004 M, Km(2,7,4'-Trihydroxyisoflavanone) 0.00021 M, kcat/Km(2,7,4'-Trihydroxyisoflavanone) 560 M^-1 s^-1, kcat 0.12 s^-1, concentration(unknown compound) 0.0164 mg/ml